MNXR134989: TRANS-RXNAVI-26524.ce.brachyexp.CPD-3605_CPD-3605

Reaction: PMF (MNXM01) [side 1] + beta-D-Glcp-(1->6)-beta-D-Glcp (MNXM1107960) [side 1] = PMF (MNXM01) [side 2] + beta-D-Glcp-(1->6)-beta-D-Glcp (MNXM1107960) [side 2]
Mass and charge balanced. Transport between compartments.
Compounds:
- PMF (MNXM01; mnx:PMF), H, charge 1, SMILES [H+]
- beta-D-Glcp-(1->6)-beta-D-Glcp (MNXM1107960; chebi:71422), C12H22O11, charge 0, SMILES OC[C@H]1O[C@@H](OC[C@H]2O[C@@H](O)[C@H](O)[C@@H](O)[C@@H]2O)[C@H](O)[C@@H](O)[C@@H]1O

The same reaction in each source database:
- ModelSEED rxn05699 (TRANS-RXNAVI-26524.ce.brachyexp.CPD-3605_CPD-3605; Gentiobiose transport in via proton symport): H+ [outside] + Gentiobiose [outside] = H+ [inside] + Gentiobiose [inside]
